Pathway figure: Inflammatory mediator network between cytokines and signaling pathway in liver fibrosis
Paper: Crosstalk network among multiple inflammatory mediators in liver fibrosis. Han-Jing Zhangdi, et al. World J Gastroenterol. 2019 Sep 7;25(33):4835-4849. PMC6737310, F4
Candidate Homo sapiens genes, from OCR of the figure and alias matching: STAT3, IL10, IL22, IL6
Candidate Mus musculus genes, from OCR of the figure and alias matching: Stat3, Il10, Il22, Il6

Caption: Inflammatory mediator network between cytokines and signaling pathway in liver fibrosis. TGF-β: Transforming growth factor-β; IL: Interleukin.
